Automatic matches of the figure's words to Homo sapiens gene names (unchecked): UGT1A10, CYP19A1, COMT, CYP17A1, HSD3B1, CYP1A1, AKR1D1, CYP21A2, HSD17B1

Caption: Metabolic pathway alterations in PE—Steroid hormone biosynthesis. (A) Description of glucocorticoid metabolism. (B) Description of sex hormone metabolism. Steroid hormones are synthesized from cholesterol mainly through the catalysis of the cytochrome P450 (CYP) family and the hydroxysteroid dehydrogenase (HSD) family. The catalysis of cholesterol is initiated by CYP11A1, and cholesterol is subsequently metabolized into glucocorticoids, mineralocorticoids, and sex hormones. The dysregulation of glucocorticoid metabolism and sex hormones in the PE placenta is illustrated in (A) and (B), respectively. Red and blue fonts indicate significant increases and decreases, respectively. * Differential genes in the discovery and RNA microarray validation. △ Differential genes in the discovery and qPCR validation. The genes in grey represent they are lack in the placenta, and the X in grey indicates that this reaction is blocked in the placenta.
Paper: A comprehensive analysis of metabolomics and transcriptomics to reveal major metabolic pathways and potential biomarkers of human preeclampsia placenta. Yan Feng, et al. Front Genet. 2022;13:1010657. PMC9574103, F3
Pathway figure: Comprehensive analysis of metabolomics and transcriptomics to reveal major metabolic pathways and potential biomarkers of human preeclampsia placenta
